Pathway: L-arginine degradation via ADI pathway
Organism: Staphylococcus aureus (strain MW2)

Class: Amino-acid degradation

Sub-pathway: carbamoyl phosphate from L-arginine
Step 1 of 2: Arginine deiminase, gene arcA (MW2556), UniProt Q8NUK7, EC 3.5.3.6
  L-arginine + H2O = L-citrulline + NH4(+) [RHEA:19597]
  Location: Cytoplasm
  Evidence for the pathway: by sequence model
Step 2 of 2: Ornithine carbamoyltransferase, catabolic, gene arcB (MW2555), UniProt Q8NUK8, EC 2.1.3.3
  carbamoyl phosphate + L-ornithine = L-citrulline + phosphate + H(+) [RHEA:19513]
  Location: Cytoplasm
